# Ifna12
Organism: Mus musculus
Protein name: Interferon alpha-12

Receptors in cell-cell communication lists:
Ifnar1 (Interferon alpha/beta receptor 1): listed by OmniPath ligrecextra; stimulation; PMID 21856167, 8181059, 1834641, 17174979, 7623815, 11698684, 7592797, 21854986, 7932753, 23331499, 9334213
Ifnar1+Ifnar2: listed by CellChatDB v2; IFN-I signalling; secreted signaling; KEGG: mmu04060
Ifnar2 (Interferon alpha/beta receptor 2): listed by OmniPath ligrecextra; stimulation; PMID 10984492, 10395669, 10339405, 11278538, 21856167, 11888273, 17001036, 17174979, 21854986, 7623815, 11698684, 8969169, 20496919, 8181059, 21819146, 18027911, 23331499